Tacc1 (MGI:MGI:2443510)
GO-CAM causal activity model. Organism: Mus musculus.

Annotated activities:
- Tacc1 acts causally upstream of or within neurogenesis [PMID 17920017]
- Tacc1 acts causally upstream of or within regulation of microtubule-based process [PMID 17920017]
- Tacc1 acts causally upstream of or within microtubule cytoskeleton organization [PMID 17920017]
- Tacc1 acts causally upstream of or within cell population proliferation (acts on population of neural stem cell) [PMID 17920017]
- Tacc1 acts causally upstream of or within interkinetic nuclear migration [PMID 17920017]
- Tacc1 acts causally upstream of or within cerebral cortex development [PMID 17920017]
- Tacc1 has protein domain specific binding; input Cep120 [PMID 17920017]